Curated chemical-gene interactions, Comparative Toxicogenomics Database
Organism: Homo sapiens

Interactions in context:
- [GH-RH(1-29), desaminotyrosyl(1)-ornithyl(12,21)-alpha-aminobutryic acid(15)-norleucyl(27)-aspartyl(28)-agmatine(29)- binds to and results in increased activity of GHRH protein] which results in decreased susceptibility to the compound (PMID 22308467)

Effects on cell and tissue processes:
- [[GH-RH(1-29), desaminotyrosyl(1)-ornithyl(12,21)-alpha-aminobutryic acid(15)-norleucyl(27)-aspartyl(28)-agmatine(29)- binds to and results in increased activity of GHRH protein] which results in increased abundance of Cyclic AMP] inhibits the reaction [the compound results in decreased sodium ion import across plasma membrane], in Lung, Epithelial Cells, Cell Line, Tumor (PMID 22308467)
- the compound results in decreased sodium ion import across plasma membrane, in Lung, Epithelial Cells, Cell Line, Tumor (PMID 22308467)

Compound: plY protein, Streptococcus pneumoniae (MeSH C032290)
